Heterotrimeric GPCR signaling pathway (through_G alpha s_ACs_PKA_BRaf_and_ERKcascade)(canonical) ( GPCR signaling (G alpha s, PKA and ERK) ) (part 3 of 13)
Source: INOH, through Pathway Commons. Organism: Homo sapiens.
Pathway Commons derived these pairs by rule from the database's reactions. Any PMIDs belong to those reactions, and may not test the pair. Where INOH names a whole class, such as kinases, every member is listed, tested or not.

Relations between its molecules:
- Found in complexes with one another: AGTR2, LHB [PMID 14734786].
- Found in complexes with one another: AGTR2, LIF [PMID 14734786].
- Found in complexes with one another: AGTR2, LTA [PMID 14734786].
- Found in complexes with one another: AGTR2, MLN [PMID 14734786].
- Found in complexes with one another: AGTR2, MSTN [PMID 14734786].
- Found in complexes with one another: AGTR2, NDP [PMID 14734786].
- Found in complexes with one another: AGTR2, NGF [PMID 14734786].
- Found in complexes with one another: AGTR2, NODAL [PMID 14734786].
- Found in complexes with one another: AGTR2, NPPA [PMID 14734786].
- Found in complexes with one another: AGTR2, NPY [PMID 14734786].
- Found in complexes with one another: AGTR2, NRG1 [PMID 14734786].
- Found in complexes with one another: AGTR2, NRG2 [PMID 14734786].
- Found in complexes with one another: AGTR2, NRG3 [PMID 14734786].
- Found in complexes with one another: AGTR2, NRG4 [PMID 14734786].
- Found in complexes with one another: AGTR2, NTF3 [PMID 14734786].
- Found in complexes with one another: AGTR2, NTF4 [PMID 14734786].
- Found in complexes with one another: AGTR2, OXT [PMID 14734786].
- Found in complexes with one another: AGTR2, PDGFA [PMID 14734786].
- Found in complexes with one another: AGTR2, PDGFB [PMID 14734786].
- Found in complexes with one another: AGTR2, POMC [PMID 14734786].
- Found in complexes with one another: AGTR2, PPY [PMID 14734786].
- Found in complexes with one another: AGTR2, PRL [PMID 14734786].
- Found in complexes with one another: AGTR2, PRLH [PMID 14734786].
- Found in complexes with one another: AGTR2, PYY [PMID 14734786].
- Found in complexes with one another: AGTR2, SCT [PMID 14734786].
- Found in complexes with one another: AGTR2, SHH [PMID 14734786].
- Found in complexes with one another: AGTR2, SST [PMID 14734786].
- Found in complexes with one another: AGTR2, TAC1 [PMID 14734786].
- Found in complexes with one another: AGTR2, TAC3 [PMID 14734786].
- Found in complexes with one another: AGTR2, TGFA [PMID 14734786].
- Found in complexes with one another: AGTR2, TGFB1 [PMID 14734786].
- Found in complexes with one another: AGTR2, TGFB2 [PMID 14734786].
- Found in complexes with one another: AGTR2, TGFB3 [PMID 14734786].
- Found in complexes with one another: AGTR2, THPO [PMID 14734786].
- Found in complexes with one another: AGTR2, TNF [PMID 14734786].
- Found in complexes with one another: AGTR2, TNFSF10 [PMID 14734786].
- Found in complexes with one another: AGTR2, TRH [PMID 14734786].
- Found in complexes with one another: AGTR2, TSHB [PMID 14734786].
- Found in complexes with one another: AGTR2, TXLNA [PMID 14734786].
- Found in complexes with one another: AGTR2, VEGFA [PMID 14734786].
- Found in complexes with one another: AGTR2, VEGFB [PMID 14734786].
- Found in complexes with one another: AGTR2, VEGFC [PMID 14734786].
- Found in complexes with one another: AGTR2, VEGFD [PMID 14734786].
- Found in complexes with one another: AGTR2, VIP [PMID 14734786].
- Found in complexes with one another: AGTR2, WNT1 [PMID 14734786].
- Found in complexes with one another: AGTR2, WNT10A [PMID 14734786].
- Found in complexes with one another: AGTR2, WNT10B [PMID 14734786].
- Found in complexes with one another: AGTR2, WNT11 [PMID 14734786].
- Found in complexes with one another: AGTR2, WNT16 [PMID 14734786].
- Found in complexes with one another: AGTR2, WNT2 [PMID 14734786].
- Found in complexes with one another: AGTR2, WNT2B [PMID 14734786].
- Found in complexes with one another: AGTR2, WNT3 [PMID 14734786].
- Found in complexes with one another: AGTR2, WNT3A [PMID 14734786].
- Found in complexes with one another: AGTR2, WNT4 [PMID 14734786].
- Found in complexes with one another: AGTR2, WNT5A [PMID 14734786].
- Found in complexes with one another: AGTR2, WNT5B [PMID 14734786].
- Found in complexes with one another: AGTR2, WNT6 [PMID 14734786].
- Found in complexes with one another: AGTR2, WNT7A [PMID 14734786].
- Found in complexes with one another: AGTR2, WNT7B [PMID 14734786].
- Found in complexes with one another: AGTR2, WNT8A [PMID 14734786].
- Found in complexes with one another: AGTR2, WNT8B [PMID 14734786].
- Found in complexes with one another: AGTR2, WNT9A [PMID 14734786].
- Found in complexes with one another: AGTR2, WNT9B [PMID 14734786].
- Found in complexes with one another: CXCR1, GNAS, GNB3, GNGT2 [PMID 14734786].
- Found in complexes with one another: CXCR1, GNB5 [PMID 14734786].
- Found in complexes with one another: AGT, CXCR1 [PMID 14734786].
- Found in complexes with one another: AREG, CXCR1 [PMID 14734786].
- Found in complexes with one another: AVP, CXCR1 [PMID 14734786].
- Found in complexes with one another: BDNF, CXCR1 [PMID 14734786].
- Found in complexes with one another: BMP10, CXCR1 [PMID 14734786].
- Found in complexes with one another: BMP15, CXCR1 [PMID 14734786].
- Found in complexes with one another: BMP2, CXCR1 [PMID 14734786].
- Found in complexes with one another: BMP3, CXCR1 [PMID 14734786].
- Found in complexes with one another: BMP4, CXCR1 [PMID 14734786].
- Found in complexes with one another: BMP5, CXCR1 [PMID 14734786].
- Found in complexes with one another: BMP6, CXCR1 [PMID 14734786].
- Found in complexes with one another: BMP7, CXCR1 [PMID 14734786].
- Found in complexes with one another: BMP8B, CXCR1 [PMID 14734786].
- Found in complexes with one another: BTC, CXCR1 [PMID 14734786].
- Found in complexes with one another: CALCA, CXCR1 [PMID 14734786].
- Found in complexes with one another: CALCB, CXCR1 [PMID 14734786].
- Found in complexes with one another: CCK, CXCR1 [PMID 14734786].
- Found in complexes with one another: CD40LG, CXCR1 [PMID 14734786, 15561601].
- Found in complexes with one another: CD80, CXCR1 [PMID 14734786].
- Found in complexes with one another: CD86, CXCR1 [PMID 14734786].
- Found in complexes with one another: CGA, CXCR1 [PMID 14734786].
- Found in complexes with one another: CRH, CXCR1 [PMID 14734786].
- Found in complexes with one another: CSF2, CXCR1 [PMID 14734786, 15561601].
- Found in complexes with one another: CSF3, CXCR1 [PMID 14734786, 15561601].
- Found in complexes with one another: CXCL8, CXCR1 [PMID 14734786, 15561601].
- Found in complexes with one another: CXCR1, DBI [PMID 14734786].
- Found in complexes with one another: CXCR1, DHH [PMID 14734786].
- Found in complexes with one another: CXCR1, DLL1 [PMID 14734786].
- Found in complexes with one another: CXCR1, DLL3 [PMID 14734786].
- Found in complexes with one another: CXCR1, DLL4 [PMID 14734786].
- Found in complexes with one another: CXCR1, EDN1 [PMID 14734786].
- Found in complexes with one another: CXCR1, EDN2 [PMID 14734786].
- Found in complexes with one another: CXCR1, EDN3 [PMID 14734786].
- Found in complexes with one another: CXCR1, EGF [PMID 14734786].
- Found in complexes with one another: CXCR1, EPO [PMID 14734786, 15561601].
- Found in complexes with one another: CXCR1, EREG [PMID 14734786].
- Found in complexes with one another: CXCR1, FASLG [PMID 14734786, 15561601].
- Found in complexes with one another: CXCR1, FGF1 [PMID 14734786].
- Found in complexes with one another: CXCR1, FGF10 [PMID 14734786].
- Found in complexes with one another: CXCR1, FGF11 [PMID 14734786].
- Found in complexes with one another: CXCR1, FGF13 [PMID 14734786].
- Found in complexes with one another: CXCR1, FGF14 [PMID 14734786].
- Found in complexes with one another: CXCR1, FGF16 [PMID 14734786].
- Found in complexes with one another: CXCR1, FGF17 [PMID 14734786].
- Found in complexes with one another: CXCR1, FGF18 [PMID 14734786].
- Found in complexes with one another: CXCR1, FGF19 [PMID 14734786].
- Found in complexes with one another: CXCR1, FGF2 [PMID 14734786].
- Found in complexes with one another: CXCR1, FGF20 [PMID 14734786].
- Found in complexes with one another: CXCR1, FGF21 [PMID 14734786].
- Found in complexes with one another: CXCR1, FGF22 [PMID 14734786].
- Found in complexes with one another: CXCR1, FGF23 [PMID 14734786].
- Found in complexes with one another: CXCR1, FGF3 [PMID 14734786].
- Found in complexes with one another: CXCR1, FGF4 [PMID 14734786].
- Found in complexes with one another: CXCR1, FGF5 [PMID 14734786].
- Found in complexes with one another: CXCR1, FGF6 [PMID 14734786].
- Found in complexes with one another: CXCR1, FGF7 [PMID 14734786].
- Found in complexes with one another: CXCR1, FGF8 [PMID 14734786].
- Found in complexes with one another: CXCR1, FGF9 [PMID 14734786].
- Found in complexes with one another: CXCR1, FSHB [PMID 14734786].
- Found in complexes with one another: CXCR1, GAL [PMID 14734786].
- Found in complexes with one another: CXCR1, GAST [PMID 14734786].
- Found in complexes with one another: CXCR1, GCG [PMID 14734786].
- Found in complexes with one another: CXCR1, GDF10 [PMID 14734786].
- Found in complexes with one another: CXCR1, GDF11 [PMID 14734786].
- Found in complexes with one another: CXCR1, GDF2 [PMID 14734786].
- Found in complexes with one another: CXCR1, GDF3 [PMID 14734786].
- Found in complexes with one another: CXCR1, GDF5 [PMID 14734786].
- Found in complexes with one another: CXCR1, GDF6 [PMID 14734786].
- Found in complexes with one another: CXCR1, GDF7 [PMID 14734786].
- Found in complexes with one another: CXCR1, GDF9 [PMID 14734786].
- Found in complexes with one another: CXCR1, GDNF [PMID 14734786].
- Found in complexes with one another: CXCR1, GH1 [PMID 14734786].
- Found in complexes with one another: CXCR1, GHRH [PMID 14734786].
- Found in complexes with one another: CXCR1, GIP [PMID 14734786].
- Found in complexes with one another: CXCR1, GNRH1 [PMID 14734786].
- Found in complexes with one another: CXCR1, GRP [PMID 14734786].
- Found in complexes with one another: CXCR1, HBEGF [PMID 14734786].
- Found in complexes with one another: CXCR1, HGF [PMID 14734786].
- Found in complexes with one another: CXCR1, IFNA1 [PMID 14734786, 15561601].
- Found in complexes with one another: CXCR1, IFNA10 [PMID 14734786, 15561601].
- Found in complexes with one another: CXCR1, IFNA13 [PMID 14734786, 15561601].
- Found in complexes with one another: CXCR1, IFNA14 [PMID 14734786, 15561601].
- Found in complexes with one another: CXCR1, IFNA16 [PMID 14734786, 15561601].
- Found in complexes with one another: CXCR1, IFNA17 [PMID 14734786, 15561601].
- Found in complexes with one another: CXCR1, IFNA2 [PMID 14734786, 15561601].
- Found in complexes with one another: CXCR1, IFNA21 [PMID 14734786, 15561601].
- Found in complexes with one another: CXCR1, IFNA4 [PMID 14734786, 15561601].
- Found in complexes with one another: CXCR1, IFNA5 [PMID 14734786, 15561601].
- Found in complexes with one another: CXCR1, IFNA6 [PMID 14734786, 15561601].
- Found in complexes with one another: CXCR1, IFNA7 [PMID 14734786, 15561601].
- Found in complexes with one another: CXCR1, IFNA8 [PMID 14734786, 15561601].
- Found in complexes with one another: CXCR1, IFNB1 [PMID 14734786, 15561601].
- Found in complexes with one another: CXCR1, IFNG [PMID 14734786, 15561601].
- Found in complexes with one another: CXCR1, IFNW1 [PMID 14734786, 15561601].
- Found in complexes with one another: CXCR1, IGF1 [PMID 14734786].
- Found in complexes with one another: CXCR1, IGF2 [PMID 14734786].
- Found in complexes with one another: CXCR1, IHH [PMID 14734786].
- Found in complexes with one another: CXCR1, IL10 [PMID 14734786, 15561601].
- Found in complexes with one another: CXCR1, IL11 [PMID 14734786, 15561601].
- Found in complexes with one another: CXCR1, IL12A [PMID 14734786, 15561601].
- Found in complexes with one another: CXCR1, IL12B [PMID 14734786, 15561601].
- Found in complexes with one another: CXCR1, IL13 [PMID 14734786, 15561601].
- Found in complexes with one another: CXCR1, IL15 [PMID 14734786, 15561601].
- Found in complexes with one another: CXCR1, IL16 [PMID 14734786, 15561601].
- Found in complexes with one another: CXCR1, IL17A [PMID 14734786, 15561601].
- Found in complexes with one another: CXCR1, IL18 [PMID 14734786, 15561601].
- Found in complexes with one another: CXCR1, IL1A [PMID 14734786, 15561601].
- Found in complexes with one another: CXCR1, IL1B [PMID 14734786, 15561601].
- Found in complexes with one another: CXCR1, IL3 [PMID 14734786, 15561601].
- Found in complexes with one another: CXCR1, IL4 [PMID 14734786, 15561601].
- Found in complexes with one another: CXCR1, IL5 [PMID 14734786, 15561601].
- Found in complexes with one another: CXCR1, IL6 [PMID 14734786, 15561601].
- Found in complexes with one another: CXCR1, IL7 [PMID 14734786, 15561601].
- Found in complexes with one another: CXCR1, IL9 [PMID 14734786, 15561601].
- Found in complexes with one another: CXCR1, INHA [PMID 14734786].
- Found in complexes with one another: CXCR1, INHBA [PMID 14734786].
- Found in complexes with one another: CXCR1, INHBB [PMID 14734786].
- Found in complexes with one another: CXCR1, INHBC [PMID 14734786].
- Found in complexes with one another: CXCR1, INHBE [PMID 14734786].
- Found in complexes with one another: CXCR1, INS [PMID 14734786].
- Found in complexes with one another: CXCR1, JAG1 [PMID 14734786].
- Found in complexes with one another: CXCR1, JAG2 [PMID 14734786].
- Found in complexes with one another: CXCR1, KITLG [PMID 14734786, 15561601].
- Found in complexes with one another: CXCR1, KNG1 [PMID 14734786].
- Found in complexes with one another: CXCR1, LEP [PMID 14734786].
- Found in complexes with one another: CXCR1, LHB [PMID 14734786].
- Found in complexes with one another: CXCR1, LIF [PMID 14734786, 15561601].
- Found in complexes with one another: CXCR1, LTA [PMID 14734786, 15561601].
- Found in complexes with one another: CXCR1, MLN [PMID 14734786].
- Found in complexes with one another: CXCR1, MSTN [PMID 14734786].
- Found in complexes with one another: CXCR1, NDP [PMID 14734786].
- Found in complexes with one another: CXCR1, NGF [PMID 14734786].
- Found in complexes with one another: CXCR1, NODAL [PMID 14734786].
- Found in complexes with one another: CXCR1, NPPA [PMID 14734786].
- Found in complexes with one another: CXCR1, NPY [PMID 14734786].
- Found in complexes with one another: CXCR1, NRG1 [PMID 14734786].
- Found in complexes with one another: CXCR1, NRG2 [PMID 14734786].
- Found in complexes with one another: CXCR1, NRG3 [PMID 14734786].
- Found in complexes with one another: CXCR1, NRG4 [PMID 14734786].
- Found in complexes with one another: CXCR1, NTF3 [PMID 14734786].
- Found in complexes with one another: CXCR1, NTF4 [PMID 14734786].
- Found in complexes with one another: CXCR1, OXT [PMID 14734786].
- Found in complexes with one another: CXCR1, PDGFA [PMID 14734786].
- Found in complexes with one another: CXCR1, PDGFB [PMID 14734786].
- Found in complexes with one another: CXCR1, POMC [PMID 14734786].
- Found in complexes with one another: CXCR1, PPY [PMID 14734786].
- Found in complexes with one another: CXCR1, PRL [PMID 14734786].
- Found in complexes with one another: CXCR1, PRLH [PMID 14734786].
- Found in complexes with one another: CXCR1, PYY [PMID 14734786].
- Found in complexes with one another: CXCR1, SCT [PMID 14734786].
- Found in complexes with one another: CXCR1, SHH [PMID 14734786].
- Found in complexes with one another: CXCR1, SST [PMID 14734786].
- Found in complexes with one another: CXCR1, TAC1 [PMID 14734786].
- Found in complexes with one another: CXCR1, TAC3 [PMID 14734786].
- Found in complexes with one another: CXCR1, TGFA [PMID 14734786].
- Found in complexes with one another: CXCR1, TGFB1 [PMID 14734786].
- Found in complexes with one another: CXCR1, TGFB2 [PMID 14734786].
- Found in complexes with one another: CXCR1, TGFB3 [PMID 14734786].
- Found in complexes with one another: CXCR1, THPO [PMID 14734786, 15561601].
- Found in complexes with one another: CXCR1, TNF [PMID 14734786, 15561601].
- Found in complexes with one another: CXCR1, TNFSF10 [PMID 14734786, 15561601].
- Found in complexes with one another: CXCR1, TRH [PMID 14734786].
- Found in complexes with one another: CXCR1, TSHB [PMID 14734786].
- Found in complexes with one another: CXCR1, TXLNA [PMID 14734786, 15561601].
- Found in complexes with one another: CXCR1, VEGFA [PMID 14734786].
- Found in complexes with one another: CXCR1, VEGFB [PMID 14734786].
- Found in complexes with one another: CXCR1, VEGFC [PMID 14734786].
- Found in complexes with one another: CXCR1, VEGFD [PMID 14734786].
- Found in complexes with one another: CXCR1, VIP [PMID 14734786].
- Found in complexes with one another: CXCR1, WNT1 [PMID 14734786].
- Found in complexes with one another: CXCR1, WNT10A [PMID 14734786].
- Found in complexes with one another: CXCR1, WNT10B [PMID 14734786].
- Found in complexes with one another: CXCR1, WNT11 [PMID 14734786].
- Found in complexes with one another: CXCR1, WNT16 [PMID 14734786].
- Found in complexes with one another: CXCR1, WNT2 [PMID 14734786].
- Found in complexes with one another: CXCR1, WNT2B [PMID 14734786].
- Found in complexes with one another: CXCR1, WNT3 [PMID 14734786].
- Found in complexes with one another: CXCR1, WNT3A [PMID 14734786].
- Found in complexes with one another: CXCR1, WNT4 [PMID 14734786].
- Found in complexes with one another: CXCR1, WNT5A [PMID 14734786].
- Found in complexes with one another: CXCR1, WNT5B [PMID 14734786].
- Found in complexes with one another: CXCR1, WNT6 [PMID 14734786].
- Found in complexes with one another: CXCR1, WNT7A [PMID 14734786].
- Found in complexes with one another: CXCR1, WNT7B [PMID 14734786].
- Found in complexes with one another: CXCR1, WNT8A [PMID 14734786].
- Found in complexes with one another: CXCR1, WNT8B [PMID 14734786].
- Found in complexes with one another: CXCR1, WNT9A [PMID 14734786].
- Found in complexes with one another: CXCR1, WNT9B [PMID 14734786].
- Found in complexes with one another: CXCR2, GNAS, GNB3, GNGT2 [PMID 14734786].
- Found in complexes with one another: CXCR2, GNB5 [PMID 14734786].
- Found in complexes with one another: AGT, CXCR2 [PMID 14734786].
- Found in complexes with one another: AREG, CXCR2 [PMID 14734786].
- Found in complexes with one another: AVP, CXCR2 [PMID 14734786].
- Found in complexes with one another: BDNF, CXCR2 [PMID 14734786].
- Found in complexes with one another: BMP10, CXCR2 [PMID 14734786].
- Found in complexes with one another: BMP15, CXCR2 [PMID 14734786].
- Found in complexes with one another: BMP2, CXCR2 [PMID 14734786].
- Found in complexes with one another: BMP3, CXCR2 [PMID 14734786].
- Found in complexes with one another: BMP4, CXCR2 [PMID 14734786].
- Found in complexes with one another: BMP5, CXCR2 [PMID 14734786].
- Found in complexes with one another: BMP6, CXCR2 [PMID 14734786].
- Found in complexes with one another: BMP7, CXCR2 [PMID 14734786].
- Found in complexes with one another: BMP8B, CXCR2 [PMID 14734786].
- Found in complexes with one another: BTC, CXCR2 [PMID 14734786].
- Found in complexes with one another: CALCA, CXCR2 [PMID 14734786].
- Found in complexes with one another: CALCB, CXCR2 [PMID 14734786].
- Found in complexes with one another: CCK, CXCR2 [PMID 14734786].
- Found in complexes with one another: CD40LG, CXCR2 [PMID 14734786, 15561601].
- Found in complexes with one another: CD80, CXCR2 [PMID 14734786].
- Found in complexes with one another: CD86, CXCR2 [PMID 14734786].
- Found in complexes with one another: CGA, CXCR2 [PMID 14734786].
- Found in complexes with one another: CRH, CXCR2 [PMID 14734786].
- Found in complexes with one another: CSF2, CXCR2 [PMID 14734786, 15561601].
- Found in complexes with one another: CSF3, CXCR2 [PMID 14734786, 15561601].
- Found in complexes with one another: CXCL8, CXCR2 [PMID 14734786, 15561601].
- Found in complexes with one another: CXCR2, DBI [PMID 14734786].
- Found in complexes with one another: CXCR2, DHH [PMID 14734786].
- Found in complexes with one another: CXCR2, DLL1 [PMID 14734786].
- Found in complexes with one another: CXCR2, DLL3 [PMID 14734786].
- Found in complexes with one another: CXCR2, DLL4 [PMID 14734786].
- Found in complexes with one another: CXCR2, EDN1 [PMID 14734786].
- Found in complexes with one another: CXCR2, EDN2 [PMID 14734786].
- Found in complexes with one another: CXCR2, EDN3 [PMID 14734786].
- Found in complexes with one another: CXCR2, EGF [PMID 14734786].
- Found in complexes with one another: CXCR2, EPO [PMID 14734786, 15561601].
- Found in complexes with one another: CXCR2, EREG [PMID 14734786].
- Found in complexes with one another: CXCR2, FASLG [PMID 14734786, 15561601].
- Found in complexes with one another: CXCR2, FGF1 [PMID 14734786].
- Found in complexes with one another: CXCR2, FGF10 [PMID 14734786].
- Found in complexes with one another: CXCR2, FGF11 [PMID 14734786].
- Found in complexes with one another: CXCR2, FGF13 [PMID 14734786].
- Found in complexes with one another: CXCR2, FGF14 [PMID 14734786].
- Found in complexes with one another: CXCR2, FGF16 [PMID 14734786].
- Found in complexes with one another: CXCR2, FGF17 [PMID 14734786].
- Found in complexes with one another: CXCR2, FGF18 [PMID 14734786].
- Found in complexes with one another: CXCR2, FGF19 [PMID 14734786].
- Found in complexes with one another: CXCR2, FGF2 [PMID 14734786].
- Found in complexes with one another: CXCR2, FGF20 [PMID 14734786].
- Found in complexes with one another: CXCR2, FGF21 [PMID 14734786].
- Found in complexes with one another: CXCR2, FGF22 [PMID 14734786].
- Found in complexes with one another: CXCR2, FGF23 [PMID 14734786].
- Found in complexes with one another: CXCR2, FGF3 [PMID 14734786].
- Found in complexes with one another: CXCR2, FGF4 [PMID 14734786].
- Found in complexes with one another: CXCR2, FGF5 [PMID 14734786].
- Found in complexes with one another: CXCR2, FGF6 [PMID 14734786].
- Found in complexes with one another: CXCR2, FGF7 [PMID 14734786].
- Found in complexes with one another: CXCR2, FGF8 [PMID 14734786].
- Found in complexes with one another: CXCR2, FGF9 [PMID 14734786].
- Found in complexes with one another: CXCR2, FSHB [PMID 14734786].
- Found in complexes with one another: CXCR2, GAL [PMID 14734786].
- Found in complexes with one another: CXCR2, GAST [PMID 14734786].
- Found in complexes with one another: CXCR2, GCG [PMID 14734786].
- Found in complexes with one another: CXCR2, GDF10 [PMID 14734786].
- Found in complexes with one another: CXCR2, GDF11 [PMID 14734786].
- Found in complexes with one another: CXCR2, GDF2 [PMID 14734786].
- Found in complexes with one another: CXCR2, GDF3 [PMID 14734786].
- Found in complexes with one another: CXCR2, GDF5 [PMID 14734786].
- Found in complexes with one another: CXCR2, GDF6 [PMID 14734786].
- Found in complexes with one another: CXCR2, GDF7 [PMID 14734786].
- Found in complexes with one another: CXCR2, GDF9 [PMID 14734786].
- Found in complexes with one another: CXCR2, GDNF [PMID 14734786].
- Found in complexes with one another: CXCR2, GH1 [PMID 14734786].
- Found in complexes with one another: CXCR2, GHRH [PMID 14734786].
- Found in complexes with one another: CXCR2, GIP [PMID 14734786].
- Found in complexes with one another: CXCR2, GNRH1 [PMID 14734786].
- Found in complexes with one another: CXCR2, GRP [PMID 14734786].
- Found in complexes with one another: CXCR2, HBEGF [PMID 14734786].
- Found in complexes with one another: CXCR2, HGF [PMID 14734786].
- Found in complexes with one another: CXCR2, IFNA1 [PMID 14734786, 15561601].
- Found in complexes with one another: CXCR2, IFNA10 [PMID 14734786, 15561601].
- Found in complexes with one another: CXCR2, IFNA13 [PMID 14734786, 15561601].
- Found in complexes with one another: CXCR2, IFNA14 [PMID 14734786, 15561601].
- Found in complexes with one another: CXCR2, IFNA16 [PMID 14734786, 15561601].
- Found in complexes with one another: CXCR2, IFNA17 [PMID 14734786, 15561601].
- Found in complexes with one another: CXCR2, IFNA2 [PMID 14734786, 15561601].
- Found in complexes with one another: CXCR2, IFNA21 [PMID 14734786, 15561601].
- Found in complexes with one another: CXCR2, IFNA4 [PMID 14734786, 15561601].
- Found in complexes with one another: CXCR2, IFNA5 [PMID 14734786, 15561601].
- Found in complexes with one another: CXCR2, IFNA6 [PMID 14734786, 15561601].
- Found in complexes with one another: CXCR2, IFNA7 [PMID 14734786, 15561601].
- Found in complexes with one another: CXCR2, IFNA8 [PMID 14734786, 15561601].
- Found in complexes with one another: CXCR2, IFNB1 [PMID 14734786, 15561601].
- Found in complexes with one another: CXCR2, IFNG [PMID 14734786, 15561601].
- Found in complexes with one another: CXCR2, IFNW1 [PMID 14734786, 15561601].
- Found in complexes with one another: CXCR2, IGF1 [PMID 14734786].
- Found in complexes with one another: CXCR2, IGF2 [PMID 14734786].
- Found in complexes with one another: CXCR2, IHH [PMID 14734786].
- Found in complexes with one another: CXCR2, IL10 [PMID 14734786, 15561601].
- Found in complexes with one another: CXCR2, IL11 [PMID 14734786, 15561601].
- Found in complexes with one another: CXCR2, IL12A [PMID 14734786, 15561601].
- Found in complexes with one another: CXCR2, IL12B [PMID 14734786, 15561601].
- Found in complexes with one another: CXCR2, IL13 [PMID 14734786, 15561601].
- Found in complexes with one another: CXCR2, IL15 [PMID 14734786, 15561601].
- Found in complexes with one another: CXCR2, IL16 [PMID 14734786, 15561601].
- Found in complexes with one another: CXCR2, IL17A [PMID 14734786, 15561601].
- Found in complexes with one another: CXCR2, IL18 [PMID 14734786, 15561601].
- Found in complexes with one another: CXCR2, IL1A [PMID 14734786, 15561601].
- Found in complexes with one another: CXCR2, IL1B [PMID 14734786, 15561601].
- Found in complexes with one another: CXCR2, IL3 [PMID 14734786, 15561601].
- Found in complexes with one another: CXCR2, IL4 [PMID 14734786, 15561601].
- Found in complexes with one another: CXCR2, IL5 [PMID 14734786, 15561601].
- Found in complexes with one another: CXCR2, IL6 [PMID 14734786, 15561601].
- Found in complexes with one another: CXCR2, IL7 [PMID 14734786, 15561601].
- Found in complexes with one another: CXCR2, IL9 [PMID 14734786, 15561601].
- Found in complexes with one another: CXCR2, INHA [PMID 14734786].
- Found in complexes with one another: CXCR2, INHBA [PMID 14734786].
- Found in complexes with one another: CXCR2, INHBB [PMID 14734786].
- Found in complexes with one another: CXCR2, INHBC [PMID 14734786].
- Found in complexes with one another: CXCR2, INHBE [PMID 14734786].
- Found in complexes with one another: CXCR2, INS [PMID 14734786].
- Found in complexes with one another: CXCR2, JAG1 [PMID 14734786].
- Found in complexes with one another: CXCR2, JAG2 [PMID 14734786].
- Found in complexes with one another: CXCR2, KITLG [PMID 14734786, 15561601].
- Found in complexes with one another: CXCR2, KNG1 [PMID 14734786].
- Found in complexes with one another: CXCR2, LEP [PMID 14734786].
- Found in complexes with one another: CXCR2, LHB [PMID 14734786].
- Found in complexes with one another: CXCR2, LIF [PMID 14734786, 15561601].
- Found in complexes with one another: CXCR2, LTA [PMID 14734786, 15561601].
- Found in complexes with one another: CXCR2, MLN [PMID 14734786].
- Found in complexes with one another: CXCR2, MSTN [PMID 14734786].
- Found in complexes with one another: CXCR2, NDP [PMID 14734786].
- Found in complexes with one another: CXCR2, NGF [PMID 14734786].
- Found in complexes with one another: CXCR2, NODAL [PMID 14734786].
- Found in complexes with one another: CXCR2, NPPA [PMID 14734786].
- Found in complexes with one another: CXCR2, NPY [PMID 14734786].
- Found in complexes with one another: CXCR2, NRG1 [PMID 14734786].
- Found in complexes with one another: CXCR2, NRG2 [PMID 14734786].
- Found in complexes with one another: CXCR2, NRG3 [PMID 14734786].
- Found in complexes with one another: CXCR2, NRG4 [PMID 14734786].
- Found in complexes with one another: CXCR2, NTF3 [PMID 14734786].
- Found in complexes with one another: CXCR2, NTF4 [PMID 14734786].
- Found in complexes with one another: CXCR2, OXT [PMID 14734786].
- Found in complexes with one another: CXCR2, PDGFA [PMID 14734786].
- Found in complexes with one another: CXCR2, PDGFB [PMID 14734786].
- Found in complexes with one another: CXCR2, POMC [PMID 14734786].
- Found in complexes with one another: CXCR2, PPY [PMID 14734786].
- Found in complexes with one another: CXCR2, PRL [PMID 14734786].
- Found in complexes with one another: CXCR2, PRLH [PMID 14734786].
- Found in complexes with one another: CXCR2, PYY [PMID 14734786].
- Found in complexes with one another: CXCR2, SCT [PMID 14734786].
- Found in complexes with one another: CXCR2, SHH [PMID 14734786].
- Found in complexes with one another: CXCR2, SST [PMID 14734786].
- Found in complexes with one another: CXCR2, TAC1 [PMID 14734786].
- Found in complexes with one another: CXCR2, TAC3 [PMID 14734786].
- Found in complexes with one another: CXCR2, TGFA [PMID 14734786].
- Found in complexes with one another: CXCR2, TGFB1 [PMID 14734786].
- Found in complexes with one another: CXCR2, TGFB2 [PMID 14734786].
- Found in complexes with one another: CXCR2, TGFB3 [PMID 14734786].
- Found in complexes with one another: CXCR2, THPO [PMID 14734786, 15561601].
- Found in complexes with one another: CXCR2, TNF [PMID 14734786, 15561601].
- Found in complexes with one another: CXCR2, TNFSF10 [PMID 14734786, 15561601].
- Found in complexes with one another: CXCR2, TRH [PMID 14734786].
- Found in complexes with one another: CXCR2, TSHB [PMID 14734786].
- Found in complexes with one another: CXCR2, TXLNA [PMID 14734786, 15561601].
- Found in complexes with one another: CXCR2, VEGFA [PMID 14734786].
- Found in complexes with one another: CXCR2, VEGFB [PMID 14734786].
- Found in complexes with one another: CXCR2, VEGFC [PMID 14734786].
- Found in complexes with one another: CXCR2, VEGFD [PMID 14734786].
- Found in complexes with one another: CXCR2, VIP [PMID 14734786].
- Found in complexes with one another: CXCR2, WNT1 [PMID 14734786].
- Found in complexes with one another: CXCR2, WNT10A [PMID 14734786].
- Found in complexes with one another: CXCR2, WNT10B [PMID 14734786].
- Found in complexes with one another: CXCR2, WNT11 [PMID 14734786].
- Found in complexes with one another: CXCR2, WNT16 [PMID 14734786].
- Found in complexes with one another: CXCR2, WNT2 [PMID 14734786].
- Found in complexes with one another: CXCR2, WNT2B [PMID 14734786].
- Found in complexes with one another: CXCR2, WNT3 [PMID 14734786].
- Found in complexes with one another: CXCR2, WNT3A [PMID 14734786].
- Found in complexes with one another: CXCR2, WNT4 [PMID 14734786].
- Found in complexes with one another: CXCR2, WNT5A [PMID 14734786].
- Found in complexes with one another: CXCR2, WNT5B [PMID 14734786].
- Found in complexes with one another: CXCR2, WNT6 [PMID 14734786].